PKA-NFATs signaling pathway
VEGF-B-mediated myofiber types involved in high-fat diet-induced hyperglycemia through PKA-NFATs signaling pathway. Liu-liu Shi, et al. Stem Cell Res Ther. 2025;16(NA). PMC12219042, F8

Schematic diagram of this work. (A) VEGF-B acts as a bridge between skeletal muscle type and high-fat diet-induced hyperglycemia in vivo. (B) Matched with high-fat diet-induced hyperglycemia accompanied by increased content of slow-twitch type I fibers within the skeletal muscle of VEGF-B deficient high-fat diet-fed mice in vivo, VEGF-B186, which was continuously administered at a single high dosage in vitro, inhibited myoblast differentiation/fusion and myofiber formation and glucose utilization via the PKA-NFATs signaling pathway

Text mining of the figure suggests these Homo sapiens genes: VEGFB, C2, NFATC2, NFATC1, MYOG, MEF2C
